Organism: Enterococcus hirae

Sub-pathway: pyruvate from D-glyceraldehyde 3-phosphate
Step 4 of 5: Enolase, gene eno, UniProt Q8GR70, EC 4.2.1.11
  (2R)-2-phosphoglycerate => phosphoenolpyruvate + H2O [RHEA:10164] PMID:12869539
  Cofactors: Mg(2+)
  Regulation: The covalent binding to the substrate causes inactivation of the enzyme, and possibly serves as a signal for the export of the protein.
  Location: Cytoplasm. Secreted. Cell surface
  Evidence for the pathway: by sequence model

Pathway: glycolysis (carbohydrate degradation) in Enterococcus hirae.
